Dimethylallyl diphosphate biosynthesis in Phenylobacterium zucineum (strain HLK1)

Class: Isoprenoid biosynthesis

Sub-pathway: dimethylallyl diphosphate from (2E)-4-hydroxy-3-methylbutenyl diphosphate
Step 1 of 1: 4-hydroxy-3-methylbut-2-enyl diphosphate reductase, gene ispH (PHZ_c2893), UniProt B4R8T7, EC 1.17.7.4
  isopentenyl diphosphate + 2 oxidized [2Fe-2S]-[ferredoxin] + H2O = (2E)-4-hydroxy-3-methylbut-2-enyl diphosphate + 2 reduced [2Fe-2S]-[ferredoxin] + 2 H(+) [RHEA:24488]
  dimethylallyl diphosphate + 2 oxidized [2Fe-2S]-[ferredoxin] + H2O = (2E)-4-hydroxy-3-methylbut-2-enyl diphosphate + 2 reduced [2Fe-2S]-[ferredoxin] + 2 H(+) [RHEA:24825]
  Cofactors: [4Fe-4S] cluster
  Function: Catalyzes the conversion of 1-hydroxy-2-methyl-2-(E)-butenyl 4-diphosphate (HMBPP) into a mixture of isopentenyl diphosphate (IPP) and dimethylallyl diphosphate (DMAPP). Acts in the terminal step of the DOXP/MEP pathway for isoprenoid precursor biosynthesis.
  Evidence for the pathway: by sequence model
